# Transfer of phosphate group: reactions of human microbiome metabolites

Source: MiMeDB, the Microbial Metabolites Database

## Reactions (main precursor => main product)
Citicoline => Cytidine monophosphate; enzyme: Cholinephosphotransferase 1; found in 1 microbe; source PathBank
CDP-Ethanolamine => Cytidine monophosphate; enzyme: Ethanolaminephosphotransferase 1; found in 1 microbe; source PathBank
DG(16:0/16:0/0:0) => Cytidine monophosphate; enzyme: Ethanolaminephosphotransferase 1; found in 1 microbe; source PathBank
DG(16:0/16:0/0:0) => PC(16:0/16:0); enzyme: Cholinephosphotransferase 1; found in 1 microbe; source PathBank
Uridine diphosphate-N-acetylglucosamine => Uridine 5'-monophosphate; enzyme: UDP-N-acetylglucosamine--dolichyl-phosphate N-acetylglucosaminephosphotransferase; found in 1 microbe
DG(14:0/14:0/0:0) => Cytidine monophosphate; enzyme: Cholinephosphotransferase 1; found in 1 microbe; source PathBank
DG(10:0/10:0/0:0) => Cytidine monophosphate; enzyme: Cholinephosphotransferase 1; found in 1 microbe; source PathBank
DG(16:1(9Z)/16:1(9Z)/0:0) => Cytidine monophosphate; enzyme: Cholinephosphotransferase 1; found in 1 microbe; source PathBank
DG(18:0/18:0/0:0) => Cytidine monophosphate; enzyme: Cholinephosphotransferase 1; found in 1 microbe; source PathBank
DG(18:1(9Z)/18:1(9Z)/0:0) => Cytidine monophosphate; enzyme: Cholinephosphotransferase 1; found in 1 microbe; source PathBank
DG(20:4(5Z,8Z,11Z,14Z)/20:4(5Z,8Z,11Z,14Z)/0:0) => Cytidine monophosphate; enzyme: Cholinephosphotransferase 1; found in 1 microbe; source PathBank
dolichyl phosphate => Uridine 5'-monophosphate; enzyme: Putative UDP-N-acetylglucosamine--dolichyl-phosphate N-acetylglucosaminephosphotransferase; found in 4 microbes, among them Sulfolobus acidocaldarius, Sulfolobus solfataricus, Saccharomyces cerevisiae, Schizosaccharomyces pombe; source RHEA
Adenosine monophosphate => ADP; enzyme: GTP:AMP phosphotransferase, mitochondrial; found in 2 microbes, among them Saccharomyces cerevisiae; source RHEA
NAD => Niacinamide; enzyme: Putative tRNA 2'-phosphotransferase; found in 2 microbes, among them Schizosaccharomyces pombe, Saccharomyces cerevisiae; source RHEA
L-Histidine => Pyruvic acid; enzyme: Phosphoenolpyruvate-protein phosphotransferase; found in 51 microbes, among them Haloferax volcanii, Lactobacillus sakei, Listeria monocytogenes, Borreliella burgdorferi, Bacillus megaterium, Chlamydia trachomatis, Bacillus subtilis, Escherichia coli, Salmonella enterica, Rhodobacter capsulatus, Enterococcus faecalis, Staphylococcus carnosus, Ralstonia eutropha, Streptococcus salivarius, Geobacillus stearothermophilus, Haemophilus influenzae, Streptococcus mutans, Xanthomonas campestris, Mycoplasma capricolum, Mycoplasma genitalium, Staphylococcus aureus, Mycoplasma pneumoniae, Staphylococcus epidermidis, Shigella flexneri, Lysinibacillus sphaericus, Buchnera aphidicola, Listeria innocua, Lactococcus lactis, Bacillus halodurans, Streptomyces coelicolor, Chlamydia muridarum, Streptococcus equinus, Chlamydia pneumoniae; source RHEA
Citicoline => CMP; enzyme: Cholinephosphotransferase 1; found in 2 microbes, among them Saccharomyces cerevisiae; source RHEA
Citicoline => CMP; enzyme: Cholinephosphotransferase 1; found in 1 microbe, among them Saccharomyces cerevisiae; source RHEA
CDP-Ethanolamine => CMP; enzyme: Choline/ethanolaminephosphotransferase 1; found in 1 microbe, among them Saccharomyces cerevisiae; source RHEA
CDP-N-methylethanolamine => CMP; enzyme: Choline/ethanolaminephosphotransferase 1; found in 1 microbe, among them Saccharomyces cerevisiae; source RHEA
CDP-N-dimethylethanolamine => CMP; enzyme: Cholinephosphotransferase 1; found in 2 microbes, among them Saccharomyces cerevisiae; source RHEA
Cytidine triphosphate => Uridine 5'-diphosphate; enzyme: GTP:AMP phosphotransferase, mitochondrial; found in 2 microbes, among them Saccharomyces cerevisiae; source RHEA
Uridine triphosphate => Uridine 5'-diphosphate; enzyme: GTP:AMP phosphotransferase, mitochondrial; found in 2 microbes, among them Saccharomyces cerevisiae; source RHEA
Adenosine monophosphate => Adenosine diphosphate; enzyme: GTP:AMP phosphotransferase, mitochondrial; found in 2 microbes, among them Saccharomyces cerevisiae; source RHEA
Guanosine triphosphate => Guanosine 3',5'-bis(diphosphate); enzyme: GTP:AMP phosphotransferase, mitochondrial; found in 2 microbes, among them Saccharomyces cerevisiae; source RHEA